Increased activation, Nuclear factor kappa B (NF-kB) leads to Release, Cytokine
Key event relationship 2431, AOP-Wiki
Upstream event: Increased activation, Nuclear factor kappa B (NF-kB)
Downstream event: Release, Cytokine

Part of:
- Dysregulated prolonged Toll Like Receptor 9 (TLR9) activation leading to Multi Organ Failure involving Acute Respiratory Distress Syndrome (ARDS) (AOP 377)